MNXR180431: Acyl-CoA Synthetase

Reaction: diphosphate (MNXM11) + Carbon (MNXM16525) + AMP (MNXM728294) = ATP (MNXM3) + octadecatrienoate (MNXM65306) + CoA (MNXM727276)
Not balanced or not checked.
Compounds:
- diphosphate (MNXM11; chebi:33019), HO7P2, charge -3, SMILES [H]OP(=O)([O-])OP(=O)([O-])[O-]
- Carbon (MNXM16525; keggC:C06265)
- AMP (MNXM728294; chebi:456215), C10H12N5O7P, charge -2, SMILES NC1=NC=NC2=C1N=CN2[C@@H]1O[C@H](COP(=O)([O-])[O-])[C@@H](O)[C@H]1O
- ATP (MNXM3; chebi:30616), C10H12N5O13P3, charge -4, SMILES NC1=NC=NC2=C1N=CN2[C@@H]1O[C@H](COP(=O)([O-])OP(=O)([O-])OP(=O)([O-])[O-])[C@@H](O)[C@H]1O
- octadecatrienoate (MNXM65306; chebi:36434), CO2*, charge -1, SMILES [*]C(=O)[O-]
- CoA (MNXM727276; chebi:57287), C21H32N7O16P3S, charge -4, SMILES CC(C)(COP(=O)([O-])OP(=O)([O-])OC[C@H]1O[C@@H](N2C=NC3=C2N=CN=C3N)[C@H](O)[C@@H]1OP(=O)([O-])[O-])[C@@H](O)C(=O)NCCC(=O)NCCS
EC numbers: 6.2.1.3 (long-chain-fatty-acid--CoA ligase)

The same reaction in each source database:
- ModelSEED rxn33920 (Acyl-CoA Synthetase; JM_Cre_216): ATP + CoA + Octadecatrienoic Acid = PPi + AMP + C
